Regulator: FOXS1 (forkhead box S1)
Species: Homo sapiens
Database: CollecTRI2
Regulator class: DNA-binding transcription factor
Content: signed links from curated resources and from text mining of abstracts (ExTRI2); counts in brackets are statements of an increase or a decrease

Activated targets (2):
- CXCL8 (C-X-C motif chemokine ligand 8): ExTRI2 (3 up, 0 down); PMID 35898871
- GLI1 (GLI family zinc finger 1): ExTRI2; PMID 37890593

Repressed targets (5):
- FOXO3 (forkhead box O3): ExTRI2, SIGNOR (0 up, 4 down); PMID 18288644
- FASLG (Fas ligand): GOA, SIGNOR (0 up, 4 down); PMID 18288644
- FOXO4 (forkhead box O4): ExTRI2, SIGNOR (0 up, 4 down); PMID 18288644
- VIM (vimentin): ExTRI2; PMID 30500980
- CDH1 (cadherin 1): ExTRI2; PMID 30500980
